EC 3.2.1.35: hyaluronoglucosaminidase (BRENDA) (part 9 of 10)
Reaction: hyaluronic acid hexasaccharide + H2O = hyaluronic acid disaccharide + hyaluronic acid tetrasaccharide

Renaturation:
- using 100 mM Tris-HCl pH 10.0, 3 mM reduced glutathione, 0.3 mM oxidized glutathione, 0.4 M L-arginine, 0.2 mg bovine serum albumin; Loxosceles intermedia [Ferrer 2013]

Application:
- analysis (cancer cell lines often secrete hyaluronidase, the enzyme might therefore be a marker for growing tumours); Mus musculus [Maingonnat 2003]
- biotechnology (a fluorescent substrate (FRET-HA) to quantitatively assess hyaluronidase activity is developed); Bos taurus [Zhang 2008]
- biotechnology (novel products in hyaluronan digested by commercially available bovine testicular hyaluronidase are found which originate from a novel enzyme contaminat in the BTH); Bos taurus [Chen 2008]
- diagnostics (increased concentration of HYAL1-type enzyme correlates with tumour progression and is a marker for grade (G) 2 or 3 bladder cancer); Homo sapiens [Lokeshwar 2002]
- medicine (as major hyaluronidases in human cells, HYAL1 and HYAL2 may control intercellular interactions and microenvironment of tumour cells providing excellent targets for cancer treatment); Homo sapiens [Wang 2008]
- medicine (bovine hyaluronidase is an adjuvant for infiltration anesthesia. By degrading hyaluronan in the extracellular matrix, hyaluronidase increases membrane permeability, thereby rendering tissues more permeable to injected fluids. As a consequence, hyaluronidase reduces viscosity of hyaluronan which improves tissue diffusion and the resorption rate of excess fluids. Co-administration of hyaluronidase is a potential option to enhance the effectiveness of local anesthesia, increasing the analgesic efficacy with respect to the anesthetized area per time (e.g., subcutaneous and intramuscular injections). Hyaluronidase is used in ophthalmic surgery in combination with local anesthetics for peritubular, retrotubular or sub-Tenon's anesthesia and is established in other surgical disciplines, including dermatosurgery. Injection of hyaluronidase-based fillers in aesthetic dermatology); Bos taurus [Buhren 2016a]
- medicine (enzyme is the target for immunotherapy of allergen reaction); Apis mellifera [Markovic-Housley 2000]
- medicine (human cancers grown in SCID mice regress dramatically following administration of purified testicular hyaluronidase. Hyaluronidase treatment also prevents lymph node invasion in a murine model for T-cell lymphoma); Homo sapiens [Stern 2008]
- medicine (hyaluronidase 1 is a prognostic indicator for both local recurrence and progression of non-muscle-invasive bladder cancer after transurethral resection); Homo sapiens [Colombo 2010]
- medicine (hyaluronidase correlates with tumor progression which is documented in tumors of the male genito-urinary tract, in prostate and urinary bladder cancers. Aggressiveness of other human cancers also correlates with hyaluronidase, including breast and laryngeal cancer); Homo sapiens [Stern 2008]
- medicine (hyaluronidase improves pharmacokinetic profiles of HI-6 dichloride and HI-6 dimethansulfonate. Hyaluronidase is supposed to increase tissue permeability and diminishes discomfort caused by the intramuscular injection); Bos taurus [Karasova 2013]
- medicine (hyaluronidase promotes Leishmania establishment in murine skin); Bos taurus [Volfova 2008]
- medicine (hyaluronidases are added to anticancer regimens, particularly in Europe. Tumors previously resistant to chemotherapy become sensitive when hyaluronidase is added. The enzyme may decrease intratumoral pressure, permitting drugs to penetrate the malignancy. Studies are available suggesting that hyaluronidase has intrinsic anti-tumor activity); Homo sapiens [Stern 2008]
- medicine (increasing absorption of fluids in dermal clysis, increasing diffusion of injected substances); Bos taurus [Meyer 1952]
- medicine (intravitreous injection of ovine hyaluronidase to patients with persistent vitreous hemorrhage is efficacious and has a favorable safety profile); Ovis aries [Narayanan 2009]
- medicine (isoforms of hyaluronidase are predictors of a prostate cancer of good prognosis); Homo sapiens [de Sa 2009]
- medicine (it is assessed whether hyaluronic acid and HYAL-1 can predict progression to muscle invasion and recurrence among patients with non-muscle-invasive bladder carcinoma. In a cohort of 178 bladder carcinoma specimens HA and HYAL-1 expression is evaluated by immunohistochemistry and graded for intensity and area of staining. Association of HA and HYAL-1 staining with bladder carcinoma recurrence and muscle invasion is evaluated by univariate and multivariate models. HYAL-1 is a potential prognostic marker for predicting progression to muscle invasion and recurrence); Homo sapiens [Kramer 2010]
- medicine (the codelivery of hyaluronidase enzyme with oncolytic adenoviruses is analysed to determine whether it improves the spread of the virus throughout tumors, thereby leading to a greater overall antitumor efficacy in tumor models: In mice injected with the adenovirus Ad5/35GFP and hyaluronidase (50 U), a significant increase in the number of GFP-expressing cells is observed when compared with animals injected with virus only. When the oncolytic adenoviruses Ad5OV or Ad5/35 OV are codelivered with 50 U of hyaluronidase, a significant delay in tumor progression is observed, which translates into a significant increase in the mean survival time of tumor-bearing mice compared with either of the monotherapy-treated groups. Furthermore, the mice that receive the combination of Ad5/35 OV and hyaluronidase show the best antitumor efficacy); Homo sapiens [Ganesh 2008]
- medicine (the effect of anticoagulants on plasma HAase activity is evaluated and compared with the serum HAase activity that is devoid of anticoagulants. The plasma HAase activity in the presence of the recommended concentration of EDTA is highly comparable to that of the serum HAase activity. In contrast, citrated or heparinized plasma record a significantly reduced level of activity than that of the serum HAase activity. EDTA-treated plasma samples are a better choice compared with heparin and citrated samples to assess the HAase activity); Homo sapiens [Sharma 2009]
- medicine (this recombinant hyaluronidase can be applied for biochemical or medical purposes); Apis mellifera, synthetic construct [Reitinger 2008]
- medicine bovine hyaluronidase is an adjuvant for infiltration anesthesia. By degrading hyaluronan in the extracellular matrix, hyaluronidase increases membrane permeability, thereby rendering tissues more permeable to injected fluids. As a consequence, hyaluronidase reduces viscosity of hyaluronan which improves tissue diffusion and the resorption rate of excess fluids. Co-administration of hyaluronidase is a potential option to enhance the effectiveness of local anesthesia, increasing the analgesic efficacy with respect to the anesthetized area per time (e.g., subcutaneous and intramuscular injections). Hyaluronidase is used in ophthalmic surgery in combination with local anesthetics for peritubular, retrotubular or sub-Tenon's anesthesia and is established in other surgical disciplines, including dermatosurgery. Injection of hyaluronidase-based fillers in aesthetic dermatology; Bos taurus [Buhren 2016b]
- molecular biology (the influence of hyaluronidase digestion modulates CD44 expression in various cancer cell lines); Homo sapiens [Stern 2008]
- pharmacology (isozyme NNH1 is a target for first aid agents from plants in snakebit therapy); Naja naja [Girish 2005b]

Names used:
- BmHYA1; Mesobuthus martensii [Feng 2008]
- BPH-20; Bos taurus [Stern 2006]
- BTH; Bos taurus [Salmen 2005, Spickenreither 2006, Kobayashi 2006, Chen 2008, Jin 2014]
- BVH; Apis mellifera [Salmen 2005]
- chondroitin sulfate hydrolase; Mus musculus, Homo sapiens [Kaneiwa 2012]
- chondroitinase; Xenopus laevis [Reitinger 2001]
- chondroitinase I; Xenopus laevis [Reitinger 2001]
- Cumulase human recombinant hyaluronidase; Homo sapiens [Evison 2009]
- Dietrich's hyaluronidase; Loxosceles intermedia [Ferrer 2013]
- endo-alpha-N-acetyl-hexosaminidase; Homo sapiens [Chao 2007]
- endo-beta-N-acetyl-D-hexosaminidases hydrolase; Loxosceles intermedia [da Silveira 2007]
- endo-beta-N-acetylhexosaminidase; Agkistrodon contortrix contortrix [Kudo 2001]
- HAase; Homo sapiens, Bos taurus, Sus scrofa, Ovis aries, Rattus norvegicus, Echis carinatus, Apis mellifera [Toida 1999, Takahashi 2003, Gatphayak 2005, Christopoulos 2006, Kobayashi 2006, Hosoe 2007, Asteriou 2006, Deschrevel 2008a, Kim 2009, Lenormand 2009, Srivastav 2010, de Sa 2009, Liu 2013, Sunitha 2013, Jin 2014]
- HPH-20; Homo sapiens [Stern 2006]
- HU; Bos taurus [Maksimenko 2003]
- human PH-20; Homo sapiens [Stern 2006]
- Hya; Apis mellifera [Markovic-Housley 2000]
- Hya-1; Caenorhabditis elegans [Chatel 2010]
- Hya1; Crotalus durissus terrificus [Bordon 2012]
- Hyal; Homo sapiens, Sus scrofa, Bos taurus, Ovis aries, Apis mellifera, Hippasa partita, Bos grunniens, Loxosceles intermedia [Stern 2006, Gatphayak 2005, Kobayashi 2006, Reitinger 2008, Nagaraju 2007, Belem-Goncalves 2010, Li 2014, Ferrer 2013]
- Hyal 1; Homo sapiens [Monzon 2008]
- Hyal 1 (isoform); Rattus norvegicus [Ruegheimer 2009]
- HYAL 2 (isoform); Rattus norvegicus [Ruegheimer 2009]
- HYAL 3 (isoform); Rattus norvegicus [Ruegheimer 2009]
- HYAL 4 (isoform); Rattus norvegicus [Ruegheimer 2009]
- Hyal-1; Homo sapiens [Chao 2007, Hofinger 2007, Kramer 2010, Sharma 2009, Colombo 2010, Jung 2010]
- Hyal-1 (isoform); Tityus serrulatus [Horta 2014]
- Hyal-2; Homo sapiens [Jung 2010]
- Hyal-2 (isoform); Tityus serrulatus [Horta 2014]
- Hyal-3; Homo sapiens [Jung 2010]
- Hyal-4; Homo sapiens [Jung 2010]
- Hyal-Ba; Bothrops atrox [Vivas-Ruiz 2019]
- HYAL1; Homo sapiens, Rattus norvegicus [Lokeshwar 2002, Christopoulos 2006, Lokeshwar 2006, Monzon 2008, Zhang 2009, Ormiston 2010, Nykopp 2009, Reitinger 2009, Goto 2014]
- HYAL1 (isoform); Homo sapiens [Berdiaki 2009]
- HYAL1-v1 (alternatively spliced and enzymatically inactive variant of HYAL1); Homo sapiens [Lokeshwar 2006]
- HYAL1-v3 (isoform); Homo sapiens [de Sa 2009]
- Hyal2; jaagsiekte sheep retrovirus, Homo sapiens, Mus musculus, Rattus norvegicus [Vigdorovich 2005, Vigdorovich 2007, Monzon 2008, de la Motte 2009, Nykopp 2009, Duterme 2009, Andre 2011, Albeiroti 2015]
- Hyal2 (isoform); Homo sapiens [Berdiaki 2009]
- HYAL3; Homo sapiens, Mus musculus [Lokeshwar 2002, Hemming 2008, Monzon 2008, Reese 2010]
- HYAL3-v1 (isoform); Homo sapiens [de Sa 2009]
- HYAL3-v2 (isoform); Homo sapiens [de Sa 2009]
- HYAL4; Mus musculus, Homo sapiens [Kaneiwa 2012]
- HYAL5; Mus musculus [Kimura 2009]
- hyaluronate 4-glycanohydrolase; Bos taurus [Jin 2014]
- hyaluronidase; Homo sapiens, Bos taurus, Oryctolagus cuniculus, Agkistrodon contortrix contortrix, Mus musculus, Xenopus laevis, Macaca sp., Bothrops asper, Protobothrops flavoviridis, Crotalus atrox, Daboia russelii, Protobothrops mucrosquamatus, Gloydius blomhoffii, Naja naja, Echis carinatus, Naja melanoleuca, Naja kaouthia, Naja sputatrix, Vipera elegans, Echis pyramidum leakeyi, Echis carinatus sochureki, Protobothrops elegans, Apis mellifera, Sus scrofa, Synanceia horrida, Palamneus gravimanus, Ovis aries, synthetic construct, Loxosceles intermedia, Hippasa partita, Caenorhabditis elegans, Mesobuthus martensii, Culex quinquefasciatus, Ctenocephalides felis, Phlebotomus papatasi, Eusimulium latipes, Chrysops viduatus, Simulium ornatum, Culicoides kibunensis, Potamotrygon motoro, Rattus norvegicus, Crotalus durissus terrificus, Streptococcus agalactiae, Bos grunniens, Tityus serrulatus, Bothrops atrox [Toida 1999, Ikegami-Kawai 2002, Takahashi 2003, Kudo 2001, Comtesse 2001, Nakatani 2002, Maksimenko 2003, Ling 2003, Maingonnat 2003, Maksimenko 2001, Reitinger 2001, Rahmanian 2002, Li 2002, Lokeshwar 2002, Girish 2002, Markovic-Housley 2000, Girish 2005a, Girish 2005b, Girish 2004, Chowpongpang 2004, Stern 2006, Gatphayak 2005, Ng 2005, Salmen 2005, Morey 2006]
- hyaluronidase; further papers [Matalon 2006, Christopoulos 2006, Spickenreither 2006, Kobayashi 2006, Hofinger 2007, Hemming 2008, Asteriou 2006, Deschrevel 2008a, Reitinger 2008, Cibulkova 2007, da Silveira 2007, Nagaraju 2007, Monzon 2008, Ganesh 2008, Kaneiwa 2008, Zhang 2009, Zhang 2008, Feng 2008, Chen 2008, Kaessler 2008, Bralley 2008, Deschrevel 2008b, Volfova 2008, Stern 2008, Magalhaes 2008]
- hyaluronidase; further papers [Kim 2009, Barla 2009, Nykopp 2009, Murata 2010, Wang 2009, Belem-Goncalves 2010, Narayanan 2009, Colombo 2010, Iwanaga 2010, Lenormand 2009, Ruegheimer 2009, Evison 2009, Srivastav 2010, de Sa 2009, Liu 2013, Bordon 2012, Myose 2012, Wang 2014, Sunitha 2013, Li 2014, Tarannum 2012, Ferrer 2013, Horta 2014, Jin 2014, Karasova 2013]
- hyaluronidase; further papers [Vivas-Ruiz 2019, Fayad 2019, Buhren 2016a, Buhren 2016b]
- hyaluronidase (isoenzyme Hyal1); Homo sapiens [Zhang 2009]
- hyaluronidase 1; Homo sapiens [Reitinger 2009]
- hyaluronidase 2; jaagsiekte sheep retrovirus, Homo sapiens, Mus musculus [Vigdorovich 2005, Vigdorovich 2007, Monzon 2008, de la Motte 2009]
- hyaluronidase 3; Homo sapiens [Monzon 2008]
- hyaluronidase PH20; Homo sapiens [Fang 2015]
- hyaluronidase-1; Xenopus laevis, Homo sapiens, Rattus norvegicus, Bos taurus [Reitinger 2001, Chao 2007, Lokeshwar 2006, Wang 2008, Ormiston 2010, Goto 2014, Xin 2018]
- hyaluronidase-1 (isoform); Homo sapiens [Berdiaki 2009]
- hyaluronidase-2; Homo sapiens, Rattus norvegicus [Wang 2008, Duterme 2009, Albeiroti 2015]
- hyaluronidase-2 (isoform); Homo sapiens [Berdiaki 2009]
- hyaluronidase-4; Mus musculus, Homo sapiens [Kaneiwa 2012]
- hyaluronidase-5; Mus musculus [Kimura 2009]
- hyaluronoglucosaminidase; Bos taurus [Karasova 2013]
- hyaluronoglucosaminidase 1; Homo sapiens [Wang 2008]
- Hyaluronoglucosaminidase 1-type hyaluronidase; Homo sapiens [Kramer 2010]
- hyaluronoglucosaminidase 2; Homo sapiens [Wang 2008]
- hyaluronoglucosidase; Xenopus laevis [Reitinger 2001]
- HYase; Bos taurus, Homo sapiens, Mus musculus [Matalon 2006, Wang 2009, Reese 2010]

References:
[Toida 1999] Toida, T.; Ogita, Y.; Suzuki, A.; Toyoda, H.; Imanari, T. Inhibition of hyaluronidase by fully O-sulfonated glycosaminoglycans (1999), Arch. Biochem. Biophys., 370, 176-182.
[Meyer 1952] Meyer, K.; Rapport, M.M. Hyaluronidases (1952), Adv. Enzymol. Relat. Subj. Biochem., 13, 199-236.
[Ikegami-Kawai 2002] Ikegami-Kawai, M.; Takahashi, T. Microanalysis of hyaluronan oligosaccharides by polyacrylamide gel electrophoresis and its application to assay of hyaluronidase activity (2002), Anal. Biochem., 311, 157-165.
[Takahashi 2003] Takahashi, T.; Ikegami-Kawai, M.; Okuda, R.; Suzuki, K. A fluorometric Morgan-Elson method for hyaluronidase activity (2003), Anal. Biochem., 322, 257-263.
[Kudo 2001] Kudo, K.; Tu, A.T. Characterization of hyaluronidase isolated from Agkistrodon contortrix contortrix (Southern Copperhead) venom (2001), Arch. Biochem. Biophys., 386, 154-162.
[Comtesse 2001] Comtesse, N.; Maldener, E.; Meese, E. Identification of a nuclear variant of MGEA5, a cytoplasmic hyaluronidase and a beta-N-acetylglucosaminidase (2001), Biochem. Biophys. Res. Commun., 283, 634-640.
[Nakatani 2002] Nakatani, H. Monte Carlo simulation of hyaluronidase reaction involving hydrolysis, transglycosylation and condensation (2002), Biochem. J., 365, 701-705.
[Maksimenko 2003] Maksimenko, A.V.; Schechilina, Y.V.; Tischenko, E.G. Role of glycosaminoglycan microenvironment of hyaluronidase in regulation of its endoglycosidase activity (2003), Biochemistry (Moscow), 68, 1055-1062.
[Ling 2003] Ling, S.K.; Tanaka, T.; Kouno, I. Effects of iridoids on lipoxygenase and hyaluronidase activities and their activation by beta-glucosidase in the presence of amino acids (2003), Biol. Pharm. Bull., 26, 352-356.
[Maingonnat 2003] Maingonnat, C.; Courel, M.N.; Bertrand, P.; Vincent, J.C.; Sesboue, R.; Delpech, B. Hyaluronidase in sera of tumour-bearing nude mice (2003), Biomarkers, 8, 333-338.
[Maksimenko 2001] Maksimenko, A.V.; Petrova, M.L.; Tischenko, E.G.; Schechilina, Y.V. Chemical modification of hyaluronidase regulates its inhibition by heparin (2001), Eur. J. Pharm. Biopharm., 51, 33-38.
[Reitinger 2001] Reitinger, S.; Müllegger, J.; Lepperdinger, G. Xenopus kidney hyaluronidase-1 (XKH1), a novel type of membrane-bound hyaluronidase, solely degrades hyaluronan at neutral pH (2001), FEBS Lett., 505, 213-216.
[Rahmanian 2002] Rahmanian, M.; Heldin, P. Testicular hyaluronidase induces tubular structures of endothelial cells grown in three-dimensional collagen gel through a CD44-mediated mechanism (2002), Int. J. Cancer, 97, 601-607.
[Li 2002] Li, M.W; Yudin, A.I.; Robertson, K.R.; Cherr, G.N.; Overstreet, J.W. Importance of glycosylation and disulfide bonds in hyaluronidase activity of macaque sperm surface PH-20 (2002), J. Androl., 23, 211-219.
[Lokeshwar 2002] Lokeshwar, V.B.; Schroeder, G.L.; Carey, R.I.; Soloway, M.S.; Iida, N. Regulation of hyaluronidase activity by alternative mRNA splicing (2002), J. Biol. Chem., 277, 33654-33663.
[Girish 2002] Girish, K.S.; Jagadeesha, D.K.; Rajeev, K.B.; Kemparaju, K. Snake venom hyaluronidase: an evidence for isoforms and extracellular matrix degradation (2002), Mol. Cell. Biochem., 240, 105-110.
[Markovic-Housley 2000] Markovic-Housley, Z.; Miglierini, G.; Soldatova, L.; Rizkallah, P.J.; Muller, U.; Schirmer, T. Crystal structure of hyaluronidase, a major allergen of bee venom (2000), Structure, 8, 1025-1035.
[Girish 2005a] Girish, K.S.; Kemparaju, K. A low molecular weight isoform of hyaluronidase: purification from Indian cobra (Naja naja) venom and partial characterization (2005), Biochemistry (Moscow), 70, 708-712.
[Girish 2005b] Girish, K.S.; Kemparaju, K. Inhibition of Naja naja venom hyaluronidase by plant-derived bioactive components and polysaccharides (2005), Biochemistry (Moscow), 70, 948-952.
[Girish 2004] Girish, K.S.; Shashidharamurthy, R.; Nagaraju, S.; Gowda, T.V.; Kemparaju, K. Isolation and characterization of hyaluronidase a "spreading factor" from Indian cobra (Naja naja) venom (2004), Biochimie, 86, 193-202.
[Chowpongpang 2004] Chowpongpang, S.; Shin, H.S.; Kim, E.K. Cloning and characterization of the bovine testicular PH-20 hyaluronidase core domain (2004), Biotechnol. Lett., 26, 1247-1252.
[Stern 2006] Stern, R.; Jedrzejas, M.J. Hyaluronidases: their genomics, structures, and mechanisms of action (2006), Chem. Rev., 106, 818-839.
[Gatphayak 2005] Gatphayak, K.; Knorr, C.; Beck, J.; Brenig, B. Molecular characterization of porcine hyaluronidase genes 1, 2, and 3 clustered on SSC13q21 (2005), Cytogenet. Genome Res., 109, 535.
[Ng 2005] Ng, H.C.; Ranganathan, S.; Chua, K.L.; Khoo, H.E. Cloning and molecular characterization of the first aquatic hyaluronidase, SFHYA1, from the venom of stonefish (Synanceja horrida) (2005), Gene, 346, 71-81.
[Vigdorovich 2005] Vigdorovich, V.; Strong, R.K.; Miller, A.D.; J. Virol. 79, 79-86 (2005) Expression and characterization of a soluble, active form of the jaagsiekte sheep retrovirus receptor, Hyal2
[Salmen 2005] Salmen, S.; Hoechstetter, J.; Kaesbauer, C.; Paper, D.H.; Bernhardt, G.; Buschauer, A. Sulphated oligosaccharides as inhibitors of hyaluronidases from bovine testis, bee venom and Streptococcus agalactiae (2005), Planta Med., 71, 727-732.
[Morey 2006] Morey, S.S.; Kiran, K.M.; Gadag, J.R. Purification and properties of hyaluronidase from Palamneus gravimanus (Indian black scorpion) venom (2006), Toxicon, 47, 188-195.
[Matalon 2006] Matalon, R.; Surendran, S.; Campbell, G.A.; Michals-Matalon, K.; Tyring, S.K.; Grady, J.; Cheng, S.; Kaye, E. Hyaluronidase increases the biodistribution of acid alpha-1,4 glucosidase in the muscle of Pompe disease mice: an approach to enhance the efficacy of enzyme replacement therapy (2006), Biochem. Biophys. Res. Commun., 350, 783-787.
[Chao 2007] Chao, K.L.; Muthukumar, L.; Herzberg, O. Structure of human hyaluronidase-1, a hyaluronan hydrolyzing enzyme involved in tumor growth and angiogenesis (2007), Biochemistry, 46, 6911-6920.
[Christopoulos 2006] Christopoulos, T.A.; Papageorgakopoulou, N.; Theocharis, D.A.; Mastronikolis, N.S.; Papadas, T.A.; Vynios, D.H. Hyaluronidase and CD44 hyaluronan receptor expression in squamous cell laryngeal carcinoma (2006), Biochim. Biophys. Acta, 1760, 1039-1045.
[Spickenreither 2006] Spickenreither, M.; Braun, S.; Bernhardt, G.; Dove, S.; Buschauer, A. Novel 6-O-acylated vitamin C derivatives as hyaluronidase inhibitors with selectivity for bacterial lyases (2006), Bioorg. Med. Chem. Lett., 16, 5313-5316.
[Lokeshwar 2006] Lokeshwar, V.B.; Estrella, V.; Lopez, L.; Kramer, M.; Gomez, P.; Soloway, M.S.; Lokeshwar, B.L. HYAL1-v1, an alternatively spliced variant of HYAL1 hyaluronidase: a negative regulator of bladder cancer (2006), Cancer Res., 66, 11219-11227.
[Kobayashi 2006] Kobayashi, S.; Ohmae, M.; Ochiai, H.; Fujikawa, S. A hyaluronidase supercatalyst for the enzymatic polymerization to synthesize glycosaminoglycans (2006), Chemistry, 12, 5962-5971.
[Hofinger 2007] Hofinger, E.S.; Spickenreither, M.; Oschmann, J.; Bernhardt, G.; Rudolph, R.; Buschauer, A. Recombinant human hyaluronidase Hyal-1: insect cells versus Escherichia coli as expression system and identification of low molecular weight inhibitors (2007), Glycobiology, 17, 444-453.
[Hemming 2008] Hemming, R.; Martin, D.C.; Slominski, E.; Nagy, J.I.; Halayko, A.J.; Pind, S.; Triggs-Raine, B. Mouse Hyal3 encodes a 45-56 kDa glycoprotein whose overexpression increases hyaluronidase 1 activity in cultured cells (2008), Glycobiology, 18, 280-289.
[Hosoe 2007] Hosoe, T.; Sakai, H.; Ichikawa, M.; Itabashi, T.; Ishizaki, T.; Kawai, K. Lepidepyrone, a new gamma-pyrone derivative, from Neolentinus lepideus, inhibits hyaluronidase (2007), J. Antibiot., 60, 388-390.
[Vigdorovich 2007] Vigdorovich, V.; Miller, A.D.; Strong, R.K. Ability of hyaluronidase 2 to degrade extracellular hyaluronan is not required for its function as a receptor for Jaagsiekte sheep retrovirus (2007), J. Virol., 81, 3124-3129.
[Asteriou 2006] Asteriou, T.; Vincent, J.; Tranchepain, F.; Deschrevel, B. Inhibition of hyaluronan hydrolysis catalyzed by hyaluronidase at high substrate concentration and low ionic strength (2006), Matrix Biol., 25, 166-174.
[Deschrevel 2008a] Deschrevel, B.; Lenormand, H.; Tranchepain, F.; Levasseur, N.; Asteriou, T.; Vincent, J.C. Hyaluronidase activity is modulated by complexing with various polyelectrolytes including hyaluronan (2008), Matrix Biol., 27, 242-253.
[Reitinger 2008] Reitinger, S.; Boroviak, T.; Laschober, G.T.; Fehrer, C.; Muellegger, J.; Lindner, H.; Lepperdinger, G. High-yield recombinant expression of the extremophile enzyme, bee hyaluronidase in Pichia pastoris (2008), Protein Expr. Purif., 57, 226-233.
[Cibulkova 2007] Cibulkova, E.; Manaskova, P.; Jonakova, V.; Ticha, M. Preliminary characterization of multiple hyaluronidase forms in boar reproductive tract (2007), Theriogenology, 68, 1047-1054.
[da Silveira 2007] da Silveira, R.B.; Chaim, O.M.; Mangili, O.C.; Gremski, W.; Dietrich, C.P.; Nader, H.B.; Veiga, S.S. Hyaluronidases in Loxosceles intermedia (Brown spider) venom are endo-beta-N-acetyl-D-hexosaminidases hydrolases (2007), Toxicon, 49, 758-768.
[Nagaraju 2007] Nagaraju, S.; Devaraja, S.; Kemparaju, K. Purification and properties of hyaluronidase from Hippasa partita (funnel web spider) venom gland extract (2007), Toxicon, 50, 383-393.
[Monzon 2008] Monzon, M.E.; Manzanares, D.; Schmid, N.; Casalino-Matsuda, S.M.; Forteza, R.M. Hyaluronidase expression and activity is regulated by pro-inflammatory cytokines in human airway epithelial cells (2008), Am. J. Respir. Cell Mol. Biol., 39, 289-295.
[Ganesh 2008] Ganesh, S.; Gonzalez-Edick, M.; Gibbons, D.; Van Roey, M.; Jooss, K. Intratumoral coadministration of hyaluronidase enzyme and oncolytic adenoviruses enhances virus potency in metastatic tumor models (2008), Clin. Cancer Res., 14, 3933-3941.
[Kaneiwa 2008] Kaneiwa, T.; Yamada, S.; Mizumoto, S.; Montano, A.M.; Mitani, S.; Sugahara, K. Identification of a novel chondroitin hydrolase in Caenorhabditis elegans (2008), J. Biol. Chem., 283, 14971-14979.
[Zhang 2009] Zhang, L.; Bharadwaj, A.G.; Casper, A.; Barkley, J.; Barycki, J.J.; Simpson, M.A. Hyaluronidase activity of human hyal1 requires active site acidic and tyrosine residues (2009), J. Biol. Chem., 284, 9433-9442.
[Wang 2008] Wang, F.; Grigorieva, E.V.; Li, J.; Senchenko, V.N.; Pavlova, T.V.; Anedchenko, E.A.; Kudryavtseva, A.V.; Tsimanis, A.; Angeloni, D.; Lerman, M.I.; Kashuba, V.I.; Klein, G.; Zabarovsky, E.R. HYAL1 and HYAL2 inhibit tumour growth in vivo but not in vitro (2008), PLoS ONE, 3, e3031.
[Zhang 2008] Zhang, L.S.; Mummert, M.E. Development of a fluorescent substrate to measure hyaluronidase activity (2008), Anal. Biochem., 379, 80-85.
[Feng 2008] Feng, L.; Gao, R.; Gopalakrishnakone, P. Isolation and characterization of a hyaluronidase from the venom of Chinese red scorpion Buthus martensi (2008), Comp. Biochem. Physiol. C, 148, 250-257.
[Kramer 2010] Kramer, M.W.; Golshani, R.; Merseburger, A.S.; Knapp, J.; Garcia, A.; Hennenlotter, J.; Duncan, R.C.; Soloway, M.S.; Jorda, M.; Kuczyk, M.A.; Stenzl, A.; Lokeshwar, V.B. HYAL-1 Hyaluronidase: A Potential Prognostic Indicator for Progression to Muscle Invasion and Recurrence in Bladder Cancer (2010), Eur. Urol., 57, 86-93.
[Chen 2008] Chen, F.; Kakizaki, I.; Yamaguchi, M.; Kojima, K.; Takagaki, K.; Endo, M. Novel products in hyaluronan digested by bovine testicular hyaluronidase (2008), Glycoconj. J., 26, 559-566.
[Sharma 2009] Sharma, R.; Mahadeswaraswamy, Y.H.; Harish Kumar, K.; Devaraja, S.; Kemparaju, K.; Vishwanath, B.S.; Girish, K.S. Effect of anticoagulants on the plasma hyaluronidase activities (2009), J. Clin. Lab. Anal., 23, 29-33.
[Kaessler 2008] Kaessler, A.; Nourrisson, M.R.; Duflos, M.; Jose, J. Indole carboxamides inhibit bovine testes hyaluronidase at pH 7.0 and indole acetamides activate the enzyme at pH 3.5 by different mechanisms (2008), J. Enzyme Inhib. Med. Chem., 23, 719-727.
[Bralley 2008] Bralley, E.; Greenspan, P.; Hargrove, J.L.; Hartle, D.K. Inhibition of hyaluronidase activity by select sorghum brans (2008), J. Med. Food, 11, 307-312.
[Deschrevel 2008b] Deschrevel, B.; Tranchepain, F.; Vincent, J.C. Chain-length dependence of the kinetics of the hyaluronan hydrolysis catalyzed by bovine testicular hyaluronidase (2008), Matrix Biol., 27, 475-486.
[Volfova 2008] Volfova, V.; Hostomska, J.; Cerny, M.; Votypka, J.; Volf, P. Hyaluronidase of bloodsucking insects and its enhancing effect on leishmania infection in mice (2008), PLoS Negl. Trop. Dis., 2, e294.
[Stern 2008] Stern, R. Hyaluronidases in cancer biology (2008), Semin. Cancer Biol., 18, 275-280.
[Magalhaes 2008] Magalhaes, M.R.; da Silva, N.J.; Ulhoa, C.J. A hyaluronidase from Potamotrygon motoro (freshwater stingrays) venom: isolation and characterization (2008), Toxicon, 51, 1060-1067.
[de la Motte 2009] de la Motte, C.; Nigro, J.; Vasanji, A.; Rho, H.; Kessler, S.; Bandyopadhyay, S.; Danese, S.; Fiocchi, C.; Stern, R. Platelet-derived hyaluronidase 2 cleaves hyaluronan into fragments that trigger monocyte-mediated production of proinflammatory cytokines (2009), Am. J. Pathol., 174, 2254-2264.
[Ormiston 2010] Ormiston, M.L.; Slaughter, G.R.; Deng, Y.; Stewart, D.J.; Courtman, D.W. The enzymatic degradation of hyaluronan is associated with disease progression in experimental pulmonary hypertension (2010), Am. J. Physiol. Lung Cell Mol. Physiol., 298, L148-L157.
[Kim 2009] Kim, J.W.; Kim, J.H.; Chung, S.J.; Chung, B.H. An operationally simple colorimetric assay of hyaluronidase activity using cationic gold nanoparticles (2009), Analyst, 134, 1291-1293.
[Berdiaki 2009] Berdiaki, A.; Nikitovic, D.; Tsatsakis, A.; Katonis, P.; Karamanos, N.K.; Tzanakakis, G.N. bFGF induces changes in hyaluronan synthase and hyaluronidase isoform expression and modulates the migration capacity of fibrosarcoma cells (2009), Biochim. Biophys. Acta, 1790, 1258-1265.
[Kimura 2009] Kimura, M.; Kim, E.; Kang, W.; Yamashita, M.; Saigo, M.; Yamazaki, T.; Nakanishi, T.; Kashiwabara, S.; Baba, T. Functional roles of mouse sperm hyaluronidases, HYAL5 and SPAM1, in fertilization (2009), Biol. Reprod., 81, 939-947.
[Barla 2009] Barla, F.; Higashijima, H.; Funai, S.; Sugimoto, K.; Harada, N.; Yamaji, R.; Fujita, T.; Nakano, Y.; Inui, H. Inhibitive effects of alkyl gallates on hyaluronidase and collagenase (2009), Biosci. Biotechnol. Biochem., 73, 2335-2337.
[Nykopp 2009] Nykopp, T.; Rilla, K.; Sironen, R.; Tammi, M.; Tammi, R.; Hämäläinen, K.; Heikkinen, A.; Komulainen, M.; Kosma, V.; Anttila, M. Expression of hyaluronan synthases (HAS1-3) and hyaluronidases (HYAL1-2) in serous ovarian carcinomas: Inverse correlation between HYAL1 and hyaluronan content (2009), BMC Cancer, 9, 143.
[Murata 2010] Murata, T.; Watahiki, M.; Tanaka, Y.; Miyase, T.; Yoshizaki, F. Hyaluronidase inhibitors from Takuran, Lycopus lucidus (2010), Chem. Pharm. Bull., 58, 394-397.
[Wang 2009] Wang, X.Y.; Tan, J.X.; Vasse, M.; Delpech, B.; Ren, G.S. Comparison of hyaluronidase expression, invasiveness and tubule formation promotion in ER (-) and ER (+) breast cancer cell lines in vitro (2009), Chin. Med. Sci., 122, 1300-1304.
[Belem-Goncalves 2010] Belem-Goncalves, S.; Matar, G.; Tsan, P.; Lafont, D.; Boullanger, P.; Salim, V.M.; Alves, T.L.; Lancelin, J.M.; Besson, F. Hyaluronidase binds differently DPPC, DPPS or GlcNAc-bearing glycolipid biomimetic monolayers (2010), Colloids Surf. B Biointerfaces, 75, 466-471.
[Narayanan 2009] Narayanan, R.; Kuppermann, B.D. Hyaluronidase for pharmacologic vitreolysis (2009), Dev. Ophthalmol., 44, 20-25.
[Colombo 2010] Colombo, R. Editorial Comment on: HYAL-1 hyaluronidase: A potential prognostic indicator for progression to muscle invasion and recurrence in bladder cancer (2010), Eur. Urol., 57, 93-94.
[Reitinger 2009] Reitinger, S.; Muellegger, J.; Greiderer, B.; Nielsen, J.E.; Lepperdinger, G. Designed human serum hyaluronidase 1 variant, HYAL1DeltaL, exhibits activity up to pH 5.9 (2009), J. Biol. Chem., 284, 19173-19177.
[Duterme 2009] Duterme, C.; Mertens-Strijthagen, J.; Tammi, M.; Flamion, B. Two novel functions of hyaluronidase-2 (Hyal2) are formation of the glycocalyx and control of CD44-ERM interactions (2009), J. Biol. Chem., 284, 33495-33508.
[Iwanaga 2010] Iwanaga, A.; Kusano, G.; Warashina, T.; Miyase, T. Hyaluronidase inhibitors from "Cimicifugae Rhizoma" (a mixture of the rhizomes of Cimicifuga dahurica and C. heracleifolia) (2010), J. Nat. Prod., 73, 573-578.
[Lenormand 2009] Lenormand, H.; Tranchepain, F.; Deschrevel, B.; Vincent, J.C. The hyaluronan-protein complexes at low ionic strength: how the hyaluronidase activity is controlled by the bovine serum albumin (2009), Matrix Biol., 28, 365-372.
[Ruegheimer 2009] Ruegheimer, L.; Olerud, J.; Johnsson, C.; Takahashi, T.; Shimizu, K.; Hansell, P. Hyaluronan synthases and hyaluronidases in the kidney during changes in hydration status (2009), Matrix Biol., 28, 390-395.
[Evison 2009] Evison, M.; Pretty, C.; Taylor, E.; Franklin, C. Human recombinant hyaluronidase (Cumulase) improves intracytoplasmic sperm injection survival and fertilization rates (2009), Reprod. Biomed. Online, 18, 811-814.
[Srivastav 2010] Srivastav, A.; Chandra, A.; Singh, M.; Jamal, F.; Rastogi, P.; Rajendran, S.M.; Bansode, F.W.; Lakshmi, V. Inhibition of hyaluronidase activity of human and rat spermatozoa in vitro and antispermatogenic activity in rats in vivo by Terminalia chebula, a flavonoid rich plant (2010), Reprod. Toxicol., 29, 214-224.
[de Sa 2009] de Sa, V.; Canavez, F.; Silva, I.; Srougi, M.; Leite, K. Isoforms of hyaluronidases can be a predictor of a prostate cancer of good prognosis (2009), Urol. Oncol., 27, 377-381.
[Andre 2011] Andre, B.; Duterme, C.; Van Moer, K.; Mertens-Strijthagen, J.; Jadot, M.; Flamion, B. Hyal2 is a glycosylphosphatidylinositol-anchored, lipid raft-associated hyaluronidase (2011), Biochem. Biophys. Res. Commun., 411, 175-179.
[Chatel 2010] Chatel, A.; Hemming, R.; Hobert, J.; Natowicz, M.R.; Triggs-Raine, B.; Merz, D.C. The C. elegans hyaluronidase: a developmentally significant enzyme with chondroitin-degrading activity at both acidic and neutral pH (2010), Matrix Biol., 29, 494-502.
[Reese 2010] Reese, K.L.; Aravindan, R.G.; Griffiths, G.S.; Shao, M.; Wang, Y.; Galileo, D.S.; Atmuri, V.; Triggs-Raine, B.L.; Martin-Deleon, P.A. Acidic hyaluronidase activity is present in mouse sperm and is reduced in the absence of SPAM1: evidence for a role for hyaluronidase 3 in mouse and human sperm (2010), Mol. Reprod. Dev., 77, 759-772.
[Jung 2010] Jung, Y.; Jung, M.Y.; Park, J.H.; Jung, G.C.; Hong, Y.S.; Yeom, C.H.; Lee, S. Production of human hyaluronidase in a plant-derived protein expression system: plant-based transient production of active human hyaluronidase (2010), Protein Expr. Purif., 74, 181-188.
[Liu 2013] Liu, M.; Yin, H.; Dong, J.; Xiao, L.; Liu, G.; Qian, Z.; Miao, J. Inhibition and interaction with hyaluronidase by compounds from hop (Humulus lupulus L) flowers (2013), Asian J. Chem., 25, 10262-10266.
[Bordon 2012] Bordon, K.C.; Perino, M.G.; Giglio, J.R.; Arantes, E.C. Isolation, enzymatic characterization and antiedematogenic activity of the first reported rattlesnake hyaluronidase from Crotalus durissus terrificus venom (2012), Biochimie, 94, 2740-2748.
[Myose 2012] Myose, M.; Warashina, T.; Miyase, T. Triterpene saponins with hyaluronidase inhibitory activity from the seeds of Camellia sinensis (2012), Chem. Pharm. Bull., 60, 612-623.
[Wang 2014] Wang, Z.; Guo, C.; Xu, Y.; Liu, G.; Lu, C.; Liu, Y. Two novel functions of hyaluronidase from Streptococcus agalactiae are enhanced intracellular survival and inhibition of proinflammatory cytokine expression (2014), Infect. Immun., 82, 2615-2625.
[Sunitha 2013] Sunitha, K.; Suresh, P.; Santhosh, M.S.; Hemshekhar, M.; Thushara, R.M.; Marathe, G.K.; Thirunavukkarasu, C.; Kemparaju, K.; Kumar, M.S.; Girish, K.S. Inhibition of hyaluronidase by N-acetyl cysteine and glutathione: role of thiol group in hyaluronan protection (2013), Int. J. Biol. Macromol., 55, 39-46.
[Goto 2014] Goto, Y.; Niwa, Y.; Suzuki, T.; Dohmae, N.; Umezawa, K.; Simizu, S. C-mannosylation of human hyaluronidase 1: possible roles for secretion and enzymatic activity (2014), Int. J. Oncol., 45, 344-350.
[Kaneiwa 2012] Kaneiwa, T.; Miyazaki, A.; Kogawa, R.; Mizumoto, S.; Sugahara, K.; Yamada, S. Identification of amino acid residues required for the substrate specificity of human and mouse chondroitin sulfate hydrolase (conventional hyaluronidase-4) (2012), J. Biol. Chem., 287, 42119-42128.
[Li 2014] Li, R.; Yu, Q.; Han, L.; Rong, L.; Yang, M.; An, M. Isolation and enzymatic characterization of the first reported hyaluronidase from Yak (Bos grunniens) testis (2014), Korean J. Chem. Engin., 31, 2027-2034.
[Tarannum 2012] Tarannum, S.; Mohamed, R.; Vishwanath, B. Inhibition of testicular and Vipera russelli snake venom hyaluronidase activity by Butea monosperma (Lam) Kuntze stem bark (2012), Nat. Prod. Res., 26, 1708-1711.
[Ferrer 2013] Ferrer, V.P.; de Mari, T.L.; Gremski, L.H.; Trevisan Silva, D.; da Silveira, R.B.; Gremski, W.; Chaim, O.M.; Senff-Ribeiro, A.; Nader, H.B.; Veiga, S.S. A novel hyaluronidase from brown spider (Loxosceles intermedia) venom (Dietrich's Hyaluronidase): from cloning to functional characterization (2013), PLoS Negl. Trop. Dis., 7, e2206.
[Horta 2014] Horta, C.C.; Magalhaes, B.d.e..F.; Oliveira-Mendes, B.B.; do Carmo, A.O.; Duarte, C.G.; Felicori, L.F.; Machado-de-Avila, R.A.; Chavez-Olortegui, C.; Kalapothakis, E. Molecular, immunological, and biological characterization of Tityus serrulatus venom hyaluronidase: new insights into its role in envenomation (2014), PLoS Negl. Trop. Dis., 8, e2693.
[Jin 2014] Jin, P.; Kang, Z.; Zhang, N.; Du, G.; Chen, J. High-yield novel leech hyaluronidase to expedite the preparation of specific hyaluronan oligomers (2014), Sci. Rep., 4, 4471.
[Karasova 2013] Karasova, J.Z.; Pavlik, M.; Chladek, J.; Jun, D.; Kuca, K. Hyaluronidase: its effects on HI-6 dichloride and dimethanesulphonate pharmacokinetic profile in pigs (2013), Toxicol. Lett., 220, 167-171.
[Fang 2015] Fang, S.; Hays Putnam, A.M.; LaBarre, M.J. Kinetic investigation of recombinant human hyaluronidase PH20 on hyaluronic acid (2015), Anal. Biochem., 480, 74-81 .
[Vivas-Ruiz 2019] Vivas-Ruiz, D.E.; Gonzalez-Kozlova, E.E.; Delgadillo, J.; Palermo, P.M.; Sandoval, G.A.; Lazo, F.; Rodriguez, E.; Chavez-Olortegui, C.; Yarleque, A.; Sanchez, E.F. Biochemical and molecular characterization of the hyaluronidase from Bothrops atrox Peruvian snake venom (2019), Biochimie, 162, 33-45 .
[Albeiroti 2015] Albeiroti, S.; Ayasoufi, K.; Hill, D.; Shen, B.; De La Motte, C. Platelet hyaluronidase-2 An enzyme that translocates to the surface upon activation to function in extracellular matrix degradation (2015), Blood, 125, 1460-1469 .
[Fayad 2019] Fayad, S.; Ayela, B.; Chat, C.; Morin, P.; Lopin-Bon, C.; Nehme, R. Effect of modified di- and trisaccharides on hyaluronidase activity assessed by capillary electrophoresis-based enzymatic assay (2019), Carbohydr. Res., 475, 56-64 .
[Buhren 2016a] Buhren, B.A.; Schrumpf, H.; Hoff, N.P.; Boelke, E.; Hilton, S.; Gerber, P.A. Hyaluronidase from clinical applications to molecular and cellular mechanisms (2016), Eur. J. Med. Res., 21, 5.
[Xin 2018] Xin, Y.; Hao, M.; Fan, G.; Zhang, Y.; Zheng, M.; Zhang, L. Affinity adsorption of bovine hyaluronidase with ligands targeting to active site (2018), J. Chromatogr. B Analyt. Technol. Biomed. Life Sci., 1092, 422-431 .
[Buhren 2016b] Buhren, B.A.; Schrumpf, H.; Hoff, N.P.; Boelke, E.; Hilton, S.; Gerber, P.A. Hyaluronidase from clinical applications to molecular and cellular mechanisms (2016), Eur. J. Med. Res., 21, 5 .